Possible Homo sapiens genes, matched automatically to the figure's text: REL, IKBKG, RELB, AIFM1, RRAGA, OPTN, RELA, CHUK, IKBKB, RAB8A, NFKB2, NFKB1

Caption: FIP-1 plays a role in cell signalling through its involvement in intracellular trafficking of macromolecules. FIP-2 is involved in the TNF-α signalling pathway. FIP-3 is a regulatory protein of the NFκB pathway. FIP-4 is a proapoptotic molecule located in the mitochondrial intermembrane space (adapted from []).
Paper: Peptides mediating DNA transport on microtubules and their impact on non-viral gene transfer efficiency. Patrick Midoux, et al. Biosci Rep. 2017 Oct 31;37(5):BSR20170995. PMC5643739, Figure 3
Pathway figure: Peptides mediating DNA transport on microtubules and their impact on non-viral gene transfer efficiency
